Text mining of the figure suggests these Homo sapiens genes: IL4, IL13, STAT6, HIF1A, FAS, IL6

Caption: Metabolic characteristics of M1 and M2 macrophages. ARG1—Arginase 1; FAO—fatty acid oxidation; FAS—fatty acid synthesis; G6P—Glucose 6-phosphate; GLUT1—glucose transporter; NADH—Nicotinamide adenine dinucleotide; OXPHOS—oxidative phosphorylation; PDK—Pyruvate dehydrogenase kinase; PPP—pentose phosphate pathway; ROS—reactive oxygen species; TCA—tricarboxylic acid. Figure created in biorender (http://biorender.io).
Paper: Transcriptional, Epigenetic and Metabolic Programming of Tumor-Associated Macrophages. Irina Larionova, et al. Cancers (Basel). 2020 Jun;12(6):1411. PMC7352439, F2
Pathway figure: Metabolic characteristics of M1 and M2 macrophages
